ISG15: pathway-derived functional interactions
Reactome functional interaction network. Organism: Homo sapiens.

ISG15 acts on [catalysis, same complex, same reaction, shared input] IRF3.
ISG15 acts on [catalysis, same complex, shared input] BECN1, EIF2AK2, FLNB, IFIT1, JAK1, MAPK3, PLCG1, PPM1B, UBE2E1, UBE2N.
ISG15 acts on and is acted on by [catalysis, expression control, same complex, shared input] STAT1.
ISG15 inhibits (-) [inhibition] AAAS, KPNA1, KPNA2, KPNA3, KPNA4, KPNA5, KPNA7, KPNB1, NDC1, NUP107, NUP133, NUP153, NUP155, NUP160, NUP188, NUP205, NUP210, NUP214, NUP35, NUP37, NUP42, NUP43, NUP50, NUP54, NUP58, NUP62, NUP85, NUP88, NUP93, NUP98, PIN1, POM121, POM121C, RAE1, RANBP2, SEC13, SEH1L, TPR.
ISG15 inhibits (-) and is acted on by [catalysis, inhibition, same complex, shared input] RPS27A, UBA52, UBB, UBC.
ISG15 is acted on by [catalysis, same complex, shared input] ARIH1, HERC5, PCNA, POLH, POLI, POLK, REV1, RFC1, RFC2, RFC3, RFC4, RFC5, RPA1, RPA2, RPA3, UBA7, UBE2L6.
ISG15 is acted on by [catalysis, shared input] TRIM25.
ISG15 is acted on by [catalysis] USP18.
ISG15 is acted on by [expression control] IRF1, STAT2.
ISG15 is functionally linked, without direction, to [same complex, same reaction, shared input] RIGI.
ISG15 is functionally linked, without direction, to [same complex, shared input] EIF4E2, NEDD4, USP10, USP43.
ISG15 is functionally linked, without direction, to [same complex] IFIH1, TKFC.
ISG15 is functionally linked, without direction, to [same reaction] DHX58.
ISG15 is functionally linked, without direction, to [shared input] EIF4A1, EIF4A2, EIF4A3, EIF4E, EIF4E3, EIF4G1, EIF4G2, EIF4G3.